BCL2L1 (Homo sapiens): relations recorded in Comparative Toxicogenomics Database
Gene-to-gene relations here were derived automatically, often by joining two papers through a shared chemical. They need not mean that one gene acts on the other.

BCL2L1 changes the state of BAX [PMID 19366808, 21458670]; BID [PMID 19716835]; CASP3 [PMID 8840993, 19366808, 19716835, 20104024]; CFLAR [PMID 19716835]; PARP1 [PMID 8840993, 19716835, 26397223]; PTK2 [PMID 8840993, 19047049, 19716835, 25408576].
BCL2L1 controls expression of ERN1 [PMID 23885834]; HK2 [PMID 29330302]; JUN [PMID 29330302]; MCL1; XBP1 [PMID 23885834].
BCL2L1 has its expression controlled by BECN1 [PMID 18628207]; CASP8 [PMID 20833157]; CLPTM1L [PMID 22675468]; CXCL8; CYP26A1 [PMID 15703382]; EGF [PMID 19437449, 24758408]; ELAVL1 [PMID 37451322]; EP300 [PMID 19047049, 23103841, 23275004]; FASLG [PMID 31445927]; FBP1 [PMID 28624442]; FOXP3 [PMID 31900833]; GNAQ [PMID 26397223]; HGF [PMID 31313457]; HMOX1 [PMID 26542248]; IFNA1 [PMID 17045692, 21474236]; IFNA13 [PMID 17045692, 21474236]; IL24 [PMID 12883035]; IL6 [PMID 18638462]; IL6R [PMID 18443271]; ING4 [PMID 21052098]; INSR; LCN2 [PMID 24570342]; MAP3K20 [PMID 29105997]; MAPK14 [PMID 19540902]; MAPK8 [PMID 19540902].
BCL2L1 has its expression controlled by MEG3 [PMID 34520792]; MIR1972-2 [PMID 30713602]; MMP9 [PMID 24956101]; NFKB1 [PMID 12354380, 12818164, 17912235]; NOG [PMID 27188386]; NQO1 [PMID 21034357]; RELA [PMID 12354380, 12818164, 21737676]; RNF34 [PMID 16407826, 16596200]; SLC39A6 [PMID 19887557]; STAT3 [PMID 10023775, 15735721, 16048438, 16048439, 16081048, 17428862 and 5 more]; TNF; TNFSF10 [PMID 16489027, 17909059, 18226269, 19509267, 20804743, 21252285]; TP53 [PMID 16166740, 24816189, 27634759].
BCL2L1 has its state changed by ABCB1 [PMID 15112361, 18455702]; ABCC2 [PMID 28189646, 29681089]; ABCG2 [PMID 10970901, 37660740]; AGTR1 [PMID 26599707, 28189646]; APP [PMID 28189646, 33971107]; BICD1 [PMID 28189646, 31846791]; CAT [PMID 28189646, 30477822]; CDH13 [PMID 28189646, 30476760]; CYP1A1 [PMID 28189646, 29627601, 29681089]; CYP1A2 [PMID 28189646, 29681089]; CYP2B6 [PMID 28189646, 29681089]; CYP2C19 [PMID 28189646, 29681089]; CYP2D6 [PMID 28189646, 29681089]; ELAVL1 [PMID 37451322]; ESR1 [PMID 10970901, 31689473]; GCLC [PMID 10970901]; GEMIN4 [PMID 28189646]; GNAQ; GRB14 [PMID 27281273, 28189646]; GSTP1 [PMID 22228263, 24117884, 28189646, 30477822]; IL1F10 [PMID 28189646, 31846791]; IL1RN [PMID 28189646, 31846791]; IL4 [PMID 10620629]; IL6 [PMID 25133672, 26911440, 28189646]; KCNQ1 [PMID 27281273, 28189646].
BCL2L1 has its state changed by LGALS3 [PMID 21821001]; MAPK8 [PMID 10617621, 12633850, 17369848, 18281123, 18794113, 18974096 and 13 more]; MIR149 [PMID 28189646, 34331613]; MT1A [PMID 10970901, 22995156]; MT2A [PMID 10970901, 20303360, 21328412]; NAT2 [PMID 28189646, 29681089]; PRKAA2 [PMID 28189646, 29753072]; PSEN1 [PMID 28189646, 33971107]; PTPRD [PMID 27281273, 28189646]; SLC11A2 [PMID 10970901, 12388109, 22562489, 28904291]; SLC22A1 [PMID 18455702, 24947867]; SLC39A14 [PMID 10970901, 28904291]; SLC39A8 [PMID 10970901, 22345571, 26102734, 34822840]; SLC47A1 [PMID 10970901, 27871888]; SLC47A2 [PMID 10970901, 27871888]; SLCO1A2 [PMID 18455702, 24947867]; SLCO1B1 [PMID 18455702, 24947867, 28189646, 29681089]; SLCO1B3 [PMID 18455702, 24947867, 28189646, 29681089]; SLCO2A1 [PMID 18455702, 24947867]; SLCO2B1 [PMID 18455702, 24947867]; SLCO5A1 [PMID 18455702, 24947867]; SOD2 [PMID 28189646, 30477822]; TAB2 [PMID 28189646]; TNF [PMID 10970901, 22345571]; TP53 [PMID 19028473].
BCL2L1 has its state changed by TRPM7 [PMID 10970901, 32080757]; TRPV1 [PMID 26599707, 28189646]; TRPV5 [PMID 10970901, 23968883]; TRPV6 [PMID 10970901, 21146870, 23968883]; UBE2E2 [PMID 27281273, 28189646]; VCAM1 [PMID 10620629]; VPS26A [PMID 27281273, 28189646]; XPC [PMID 26655675, 28189646].
BCL2L1 is affected by (+)-Tetrandrine [PMID 26822499]; (+)-epicatechin-3-O-gallate [PMID 21945981]; (-)-epigallocatechin 3-gallate [PMID 18348186, 20950636]; (20R)-protopanaxadiol [PMID 31805304]; (S)-amphetamine [PMID 23820845]; (S)-naringenin [PMID 27838343]; 1'-acetoxychavicol acetate [PMID 15905586]; 1-bromopropane [PMID 16815550]; 17beta-estradiol [PMID 11896290, 15969986, 19698761, 21632981, 23373633, 24349563 and 4 more]; 2,2',4,4'-Tetrabromodiphenyl ether [PMID 27589474]; 2,3,7,8-tetrachlorodibenzodioxine [PMID 15965093, 16039398, 19933214, 21570461, 22574217, 24349563 and 3 more]; 2,6-dichloroindophenol [PMID 21034357]; 2-(2-amino-3-methoxyphenyl)chromen-4-one [PMID 19747539]; 2-Hydroxy-6-(8,11,14-pentadecatrienyl)benzoic acid [PMID 18349320]; 2-palmitoylglycerol [PMID 37199045]; 3,3',5-triiodo-L-thyronine [PMID 16021636]; 3,3'-diindolylmethane [PMID 18025290]; 3,4-methylenedioxymethamphetamine [PMID 23820845]; 3-methyladenine [PMID 19116755]; 4,4'-sulfonyldiphenol [PMID 31601247]; 4,5,6,7-TETRABROMOBENZOTRIAZOLE [PMID 16489027]; 4-hydroxynon-2-enal [PMID 12419474, 19191707]; 4-hydroxyphenyl retinamide [PMID 16187019]; 5-Hydroxycapric acid [PMID 15326191]; 5-aza-2'-deoxycytidine [PMID 17064661, 19372550].
BCL2L1 is affected by 5-azacytidine [PMID 19148494]; 5-fluorouracil [PMID 12442003, 16407826, 16557594, 16596200, 16929163, 17045692 and 8 more]; 6-oxocampestanol [PMID 32001316]; 7,8-diacetoxy-4-methylcoumarin [PMID 19061872]; 9,10-anthraquinone [PMID 26915975]; 9-Methoxycamptothecin [PMID 23369935]; ABT-737 [PMID 18628207, 21256112]; AH23848 [PMID 19407222]; AICA ribonucleotide [PMID 15694368]; AP20187 [PMID 29330302]; Aluminum [PMID 31945389]; Antrocin [PMID 21158420, 36565974]; Arsenic [PMID 19962721, 32525701, 32802178]; Arsenic Trioxide [PMID 11739184, 12480548, 12883035, 12939460, 15142122, 15665116 and 30 more]; Atranorin [PMID 22285236, 26969521]; Auriculasin [PMID 30236598]; BAY11-7085 [PMID 16407826]; Benzo[a]pyrene-7,8-diol [PMID 15698582]; Berbamine [PMID 19960011]; Beta-Solamarine [PMID 17619073]; Brusatol [PMID 33465425]; Butylparaben [PMID 24481588]; Chitosamine [PMID 15972124, 16850161, 20803707]; Cirsimarin [PMID 35710092]; Dasatinib [PMID 18550857].
BCL2L1 is affected by Destruxin B [PMID 22465936, 24434019]; Dictamnine [PMID 34861243]; Docetaxel [PMID 15688368, 17317842]; EC 3.4.21.4 (trypsin) inhibitor [PMID 19481592]; Evodiamine [PMID 15710601]; FREE Fe [PMID 19620254, 27916511, 30626086]; Flavonoids analog [PMID 18035473, 24036141]; Glucosamine [PMID 15972124, 16850161, 20803707]; Glyphosate [PMID 17984146, 30907447, 35897073]; Gold [PMID 28433809]; Gyrophoric acid [PMID 22285236]; Ilimaquinone [PMID 24930757]; Iron [PMID 19620254, 27916511, 30626086]; Isoliensinine [PMID 26389520]; L-BMAA [PMID 27748814]; LY294002 [PMID 14762343, 18789402, 21173233, 21821001, 22046442, 29054700]; N,N,N',N'-tetrakis(2-pyridylmethyl)ethylenediamine [PMID 19887557]; N,N-dimethylformamide [PMID 29984871]; N-Acetyl-S-(1,2-dichlorovinyl)-cysteine [PMID 16844155]; N-acetyl-L-cysteine [PMID 18281123, 20594983, 21310227, 22245127, 23711929, 30917517 and 2 more]; N-acetylsphingosine [PMID 21821001]; N-benzyloxycarbonyl-L-leucyl-L-leucyl-L-leucinal [PMID 16960866, 19540902]; N-methyl-4-phenylpyridinium [PMID 18266926, 24358303, 24810058, 28268219, 30463061]; NORCANTHARIDIN [PMID 21266192, 29193574]; Nor-9-carboxy-delta9-THC [PMID 30521419].
BCL2L1 is affected by Nutlin-3 [PMID 16014563, 21109480]; Pentoxifylline [PMID 18851957, 20804743]; Rebamipide [PMID 29054700]; Resveratrol [PMID 11577002, 12569576, 12689943, 14749477, 16490592, 16546976 and 17 more]; Rosiglitazone [PMID 17639046]; SB-202190 [PMID 19540902]; SCH772984 [PMID 35123989]; Salinomycin [PMID 34806536]; Selenium [PMID 19244175]; Tautomycin [PMID 18348186]; Thiocarbamates [PMID 29984871]; Thiotepa [PMID 10822281]; Tomentosin [PMID 30917517]; Tylophorine [PMID 19284764]; U0126 [PMID 31044527]; Vincristine [PMID 23649840]; Vitamin E [PMID 19244175]; Xanthorrhizol [PMID 34664399]; Zinc deficiency [PMID 16472982, 19887557]; [6]-Shogaol [PMID 18384088]; acetochlor [PMID 25291404]; acetylsalicylic acid [PMID 17342322, 20457246]; acrylonitrile [PMID 33132245]; actinomycin D [PMID 9326359, 12430140, 15592511]; adenosine [PMID 20063052].
BCL2L1 is affected by afimoxifene [PMID 19698761]; aflatoxin B1 [PMID 22100608, 27153756, 28943387, 33354967]; all-trans-retinoic acid [PMID 10750663, 14592536, 15703382, 16135400, 16242776, 26915917]; allicin [PMID 27561292]; aluminium oxide [PMID 23132795]; alvocidib [PMID 12517783, 15039284, 15634644, 16820931]; amsacrine [PMID 37451322]; anthra[1,9-cd]pyrazol-6(2H)-one [PMID 18281123, 19540902, 19747539, 31044527, 35123989, 35499276]; arachidonic acid [PMID 19540902, 19620254, 19720122, 27916511, 30626086]; aripiprazole [PMID 31476115]; atazanavir sulfate [PMID 33819548]; atrazine [PMID 22378314]; azadirachtin A [PMID 20429769]; azathioprine [PMID 12697733]; azilsartan [PMID 29408668]; benzene [PMID 33064461]; benzo[a]pyrene [PMID 15698582, 18656336, 20106945, 21569818, 21632981, 22610609 and 3 more]; benzo[a]pyrene diol epoxide I [PMID 15698582, 19150397, 20018196]; benzo[b]fluoranthene [PMID 21776270]; benzophenanthridine [PMID 23117580]; benzothiazoles [PMID 23339777]; berberine [PMID 16505103]; bicalutamide [PMID 28500234]; biochanin A [PMID 12791511]; birabresib [PMID 30647404].
BCL2L1 is affected by bisphenol A [PMID 19270784, 21277958, 21786754, 25181051, 26049153, 26320837 and 9 more]; boric acid [PMID 34175401]; bortezomib [PMID 15039284, 15543232, 15781649, 16118318, 16446371, 16617327 and 7 more]; brassinin [PMID 24747292]; brassinolide [PMID 20833159]; cadmium atom [PMID 10970901, 28949029]; cadmium dichloride [PMID 15501611, 25035189, 27510461, 33813002, 34520792]; cafestol [PMID 21334318]; calciol [PMID 18628207]; calcitriol [PMID 10614618, 12479363]; calyculin a [PMID 18348186]; camalexin [PMID 23339777]; camptothecin [PMID 30581319]; cannabidiol [PMID 30096889, 30713602]; capillarisin [PMID 24333736]; capsaicin [PMID 17505005, 19502594]; carbamazepine [PMID 24752500]; carbonyl cyanide p-trifluoromethoxyphenylhydrazone [PMID 16039398]; carmustine [PMID 15332326, 16187019, 19860839]; casticin [PMID 27862857, 29098808, 32270916]; celecoxib [PMID 15688368, 17342322]; cetrorelix [PMID 21062912]; chenodeoxycholic acid [PMID 33819548]; cholesterol [PMID 33393692]; chromium(6+) [PMID 16166740, 25448439, 29069462].
BCL2L1 is affected by chrysazin [PMID 21126053]; cisplatin [PMID 16082193, 17399942, 17619073, 18172885, 19578154, 19833167 and 12 more]; citric acid [PMID 16624386]; clofarabine [PMID 25408576]; colistin [PMID 35378205]; copper(II) oxide [PMID 32285662]; cordycepin [PMID 21310227]; cosmetic [PMID 33325755]; crocidolite asbestos [PMID 17331233]; cucurbitacin E [PMID 27106530]; curcumin [PMID 12497104, 15911101, 16023083, 16173963, 16219905, 16243823 and 13 more]; cycloheximide [PMID 9326359]; cyclosporin A [PMID 20106945, 21632981, 25562108, 33819548]; cylindrospermopsin [PMID 23726867, 24921660]; cypermethrin [PMID 27704156]; dactolisib [PMID 25640480]; daidzein [PMID 12791511]; deguelin [PMID 19365708, 21472727, 22623043, 26592500]; delphinidin [PMID 33955636]; demethoxycurcumin [PMID 33582110, 34291863]; demethoxyfumitremorgin C [PMID 28359723]; deoxycholic acid [PMID 33819548]; deoxynivalenol [PMID 22846391]; depsipeptide [PMID 17064661]; dexamethasone [PMID 9326359, 11319611, 15388240, 15804364, 17070682, 19339209 and 3 more].
BCL2L1 is affected by diallyl trisulfide [PMID 17513609, 20055834]; diazoxide [PMID 15326191]; dibenz[a,h]anthracene [PMID 16269432]; dibenzo[a,l]pyrene [PMID 16269432]; diclofenac [PMID 14609740, 24752500]; dimethylarsinic acid [PMID 17720352]; dioscin [PMID 22334414, 29990575, 33359023]; diosgenin [PMID 16331273]; dioxygen [PMID 22629407, 23452621]; dipyridamole [PMID 15694368, 20063052]; dorsomorphin [PMID 27188386, 31900833]; doxorubicin [PMID 14736733, 15485691, 15505089, 15911101, 15939500, 16439991 and 23 more]; epothilone [PMID 12517783]; esculetin [PMID 16051289, 26388407]; etacrynic acid [PMID 23082001]; etoposide [PMID 10620629, 15215046]; farrerol [PMID 35833306]; fenofibrate [PMID 20520642]; fenvalerate [PMID 28949029]; fisetin [PMID 31044527]; flame retardant [PMID 33325755]; flubendazole [PMID 32652169]; folic acid [PMID 30581319]; fucoxanthin [PMID 20594983]; galangin [PMID 25450235].
BCL2L1 is affected by geldanamycin [PMID 15781649]; gemcitabine [PMID 15476743, 16929163]; genistein [PMID 12791511, 18546268, 21078540]; glutathione [PMID 17640567]; glycochenodeoxycholic acid [PMID 33819548]; glycocholic acid [PMID 33819548]; glycodeoxycholic acid [PMID 33819548]; gold molecular entity [PMID 34973136]; gossypin [PMID 30536456]; gossypol [PMID 18840529]; homoeriodictyol [PMID 29902531]; hydrogen peroxide [PMID 14505808, 15142122, 15703382, 21179406, 22269385, 29902531 and 1 more]; hydroquinone [PMID 23288922, 35561756]; hydroxamic acid [PMID 26088127]; ibrutinib [PMID 26254443]; ibuprofen [PMID 18348186]; idelalisib [PMID 31445927]; imatinib methanesulfonate [PMID 11179439, 12446442, 16960866]; indirubin-3'-monoxime [PMID 18958680]; indole-3-methanol [PMID 16082211, 29992829]; indometacin [PMID 11062132, 16572323]; irinotecan [PMID 16432164, 18182997]; isoflavones [PMID 18640131]; isoliquiritigenin [PMID 11055382, 15729620, 23747687]; isoprenaline [PMID 24286936, 26996544, 35608392].
BCL2L1 is affected by isorhamnetin [PMID 22992727]; isotretinoin [PMID 16135400, 21159604]; isovitexin 8-C-beta-glucoside [PMID 30496626]; kaempferol [PMID 19028473]; kurarinol [PMID 24997323]; lead diacetate [PMID 26542248]; leptomycin B [PMID 14592536]; linalool [PMID 28567457]; lipopolysaccharide [PMID 23107598, 25725100]; lithium chloride [PMID 19101580, 22493441]; lonafarnib [PMID 16118318]; lonidamine [PMID 21889928]; lutein [PMID 10750663]; luteolin [PMID 21601631, 25448439]; luteolin 7-O-beta-D-glucoside [PMID 34165247]; maneb [PMID 15824117, 18266926]; mangiferin [PMID 21547680, 26996543]; melamine [PMID 22915474]; melatonin [PMID 21244482]; mercaptopurine [PMID 12697733]; metformin [PMID 21388661]; methamphetamine [PMID 23820845]; methotrexate [PMID 21678067]; methyl 4alpha-methylergost-8,24(28)-diene-3,11-dion-26-oate [PMID 20557081]; methylparaben [PMID 24481588].
BCL2L1 is affected by mitomycin C [PMID 11867586, 18615204]; morin [PMID 28689916]; morusin [PMID 33035517]; naphthoquinone [PMID 23811387]; nefazodone [PMID 33819548]; nickel dichloride [PMID 21837363]; nickel subsulfide [PMID 20112989]; nickel sulfate [PMID 21776270, 35499276]; niclosamide [PMID 20215516, 25988281, 26116531, 28284560, 28500234]; nitric oxide [PMID 15126337]; nitrofen [PMID 17439724]; ochratoxin A [PMID 15056805, 24755393, 30763683]; oleanolic acid [PMID 31401087]; ouabain [PMID 31436044]; oxaliplatin [PMID 16024531]; oxybuprocaine [PMID 27590991]; ozone [PMID 31476115]; p-Coumaric acid [PMID 29879413]; p-coumaric acid [PMID 29879413]; paclitaxel [PMID 10822281, 11774260, 14749477, 16051289, 18058816, 18521433 and 1 more]; paracetamol [PMID 11896290, 17562736, 19784758, 21420995, 33387578]; paraquat [PMID 12595580, 15824117, 16797015, 18056701, 18836921, 34811946]; paricalcitol [PMID 15781666]; pepstatin A [PMID 16850161]; perfluorooctanoic acid [PMID 26879310, 33325755].
BCL2L1 is affected by pevonedistat [PMID 24634471]; phenethyl isothiocyanate [PMID 16054126]; phenol red [PMID 31629898]; phenylephrine [PMID 31605733]; phenylmercury acetate [PMID 26272509, 27188386]; phorbol 13-acetate 12-myristate [PMID 11139146, 18958680]; phytoestrogen [PMID 33325755]; picoxystrobin [PMID 33512557]; plasticiser [PMID 33325755]; platycodin D [PMID 23236765]; poly(ethylene imine) [PMID 25988281, 28433809]; polyphenol [PMID 24021570]; promethazine [PMID 31682805]; propylparaben [PMID 24481588]; protein kinase inhibitor [PMID 21173233, 29105997]; pterostilbene [PMID 23313376, 31139082]; puromycin [PMID 21244482]; pyrethrins [PMID 35321623]; pyrrolidine dithiocarbamate [PMID 18789402]; quercetin [PMID 14688022, 16049707, 16082193, 16619537, 16898267, 18359480 and 11 more]; raloxifene hydrochloride [PMID 28430601]; rifampicin [PMID 11958592, 12645856]; rigosertib [PMID 19198627]; ritonavir [PMID 16174765]; romidepsin [PMID 18223231].
BCL2L1 is affected by rotenone [PMID 33512557]; rottlerin [PMID 22902833]; sarin [PMID 19522546]; selenomethylselenocysteine [PMID 25321483]; senecionine [PMID 29458164]; sildenafil citrate [PMID 20884855]; silicon dioxide [PMID 29203145, 34766707, 34973136]; silver molecular entity [PMID 29698629]; simvastatin [PMID 17277159, 18521906, 20060890]; sirolimus [PMID 15767555, 15782132, 18789402, 19922502, 29054700, 35378205]; sodium arsenite [PMID 12760830, 16014739, 17451858, 19616567, 20830294, 24431212 and 6 more]; sodium chromate [PMID 14971655]; sodium dichromate [PMID 28624442]; sorafenib [PMID 16109713, 17909059, 17991738, 19633425, 24434019, 26911335]; spiro compound [PMID 25320076]; stattic [PMID 19153190]; staurosporine [PMID 21256112]; styrene [PMID 16705669]; styrene oxide [PMID 16705669]; succinic acid [PMID 31401087]; sulforaphane [PMID 21684301, 26833863]; sulindac [PMID 11062132, 18281123]; sulindac sulfide [PMID 11912124]; surfactin peptide [PMID 34850538]; talmapimod [PMID 16617327].
BCL2L1 is affected by tamoxifen [PMID 22046442]; tanespimycin [PMID 16923571]; tartrazine [PMID 33819548]; teriflunomide [PMID 29427785]; tert-butyl hydroperoxide [PMID 12419474, 15569404, 26102008, 27050144]; tetramethylpyrazine [PMID 26404762]; thalidomide [PMID 15986355]; thiostrepton [PMID 22321511]; thymoquinone [PMID 29981725, 31433961, 34627931]; titanium dioxide [PMID 19486931]; toosendanin [PMID 34742683]; trichostatin A [PMID 16009488, 16904634, 19887557, 28542535]; triclosan [PMID 34681664]; troglitazone [PMID 12680223, 19631733]; tunicamycin [PMID 22378314]; valproic acid [PMID 19101580, 22814014, 28001369, 29154799]; vemurafenib [PMID 27169980]; venetoclax [PMID 30647404]; vorinostat [PMID 12446442, 15897598, 16144943, 16377638, 17351739, 18310471 and 3 more]; wortmannin [PMID 15142122]; zerumbone [PMID 16007145]; zinc dichloride [PMID 16624386]; zinc protoporphyrin [PMID 27829220]; zinc pyrithione [PMID 21424779]; zinc sulfate [PMID 29408668].
BCL2L1 is affected by zoledronic acid [PMID 19036117].
BCL2L1 is in a complex with BAD [PMID 14634621, 14681455]; BAK1 [PMID 9020082, 14681455, 15901672, 22515821]; BAX; BBC3 [PMID 14634621, 14681455, 25618543]; BECN1; BRD2; BRD3; BRD4; RELA; STAT3; TP53 [PMID 12667443].